Pathway: IL1 Signaling
Organism: Homo sapiens
SIGNOR pathway: SIGNOR-IL1RView

Interleukin-1 (IL-1) is a proinflammatory cytokine produced by activated macrophages, endothelial cells, B cells and fibroblasts. IL-1 play a central role in inflammation and host defence against infection. The signalling pathways involve two adapter proteins, MyD88 and Tollip, which via two IL-1 receptor-associated kinases (IRAK and IRAK-2) activate transcription factors such as nuclear factor-kappa B.

Causal relations, from stimulus to outcome:
- IL1A (Interleukin-1 alpha) up-regulates the activity of IL1R1 by binding.
  Evidence (PMID 9565970; Homo sapiens, brain cancer cell): Il-1ri is responsible for il-1 signaling
  Evidence (PMID 7964161; Homo sapiens, monocyte): Interleukin-1 receptor (il-1r) is a cytokine receptor which binds interleukin 1.
- IL1A up-regulates Inflammation (phenotype) (indirect).
  Evidence (PMID 21304099; Homo sapiens): Interleukin-1 in the pathogenesis and treatment of inflammatory diseases
- IL1R1 (Interleukin-1 receptor type 1) up-regulates Inflammation (phenotype) (indirect).
  Evidence (PMID 21304099; Homo sapiens): The Il-1 family of ligands and receptors is primarily associated with acute and chronic inflammation.
- IL1R1 up-regulates the activity of MYD88 by binding.
  Evidence (PMID 10217414; Homo sapiens, EL-4 cell): Interleukin-1 (il-1) stimulates the association of the il-1 receptor-associated protein kinase (irak) with the heterodimer of il-iri and il-iracp via the adapter protein myd88.
- IL1R1 up-regulates the activity of IRAK1 (indirect).
  Evidence (PMID 14625308; Homo sapiens, HEK-293 cell): Formation of the signaling il-1 receptor complex results in the activation and hyperphosphorylation of irak-1.
- IL1R1 up-regulates the activity of IL1RAP by binding.
  Evidence (PMID 10854325; Homo sapiens, HEK-293 cell): Binding of IL-1 to its receptor results in rapid assembly of a membrane-proximal signalling complex that consists of two different receptor chains (IL-1Rs), IL-1RI and IL-1RAcP, the adaptor protein MyD88, the serine/threonine kinase IRAK and a new protein, which we have named Tollip. Here we show that, before IL-1β treatment, Tollip is present in a complex with IRAK, and that recruitment of Tollip–IRAK complexes to the activated receptor complex occurs through association of Tollip with IL-1RAcP. Co-recruited MyD88 then triggers IRAK autophosphorylation, which in turn leads to rapid dissociation of IRAK from Tollip (and IL-1Rs)
- IL1R1 up-regulates the activity of NfKb-p65/p50 (complex) (indirect).
  Evidence (PMID 9625767; Homo sapiens): Il-1 binding to its receptor triggers a cascade of signaling events, including activation of the stress-activated mitogen-activated protein (map) kinases, c-jun nh2-terminal kinase (jnk) and p38 map kinase, as well as transcription factor nuclear factor kappab (nf-kappab)
- IRAK1 (Interleukin-1 receptor-associated kinase 1) up-regulates the activity of IRAK1 by phosphorylation at Thr387 (RTQTVRGtLAYLPEE), Thr209 (LCEISRGtHNFSEEL), Thr66 (CERSGQRtASVLWPW), Ser376 (GSSPSQSsMVARTQT).
  Evidence (PMID 14625308; Homo sapiens): Sequential autophosphorylation steps in the interleukin-1 receptor-associated kinase-1 regulate its availability as an adapter in interleukin-1 signalingthis identifies irak-1 as a novel type of adapter protein, which employs its own kinase activity to introduce negative charges adjacent to the protein interaction domain, which anchors irak-1 at the active receptor complex. Thus, irak-1 regulates its own availability as an adapter molecule by sequential autophosphorylation.
  Evidence (PMID 11960013; in vitro): In vitro the IRAK-1 activation loop is a good substrate for IRAK-4, and that T387 and S376 are the main sites of phosphorylation by both IRAK-1 and IRAK-4.
  Evidence (PMID 14625308; Homo sapiens, HEK-293 cell): Sequential autophosphorylation steps in the interleukin-1 receptor-associated kinase-1 regulate its availability as an adapter in interleukin-1 signalingthis identifies irak-1 as a novel type of adapter protein, which employs its own kinase activity to introduce negative charges adjacent to the protein interaction domain, which anchors irak-1 at the active receptor complex. Thus, irak-1 regulates its own availability as an adapter molecule by sequential autophosphorylation
  Evidence (PMID 12138165; Chlorocebus aethiops, COS-1 cell): T66E mutations interfered with the ability of IRAK to autophosphorylate. Thr-66 mutations abolished the capacity of IRAK to dimerize.
- IRAK1 up-regulates the activity of PELI1 by phosphorylation at Ser82 (HSISYTLsRAQTVVV), Ser293 (FNTLAFPsMKRKDVV), Ser78 (NKDQHSIsYTLSRAQ), Ser76 (ISNKDQHsISYTLSR), Thr86 (YTLSRAQtVVVEYTH), Thr80 (DQHSISYtLSRAQTV), Thr288 (QCPVGFNtLAFPSMK).
  Evidence (PMID 19264966; in vitro): The E3 ubiquitin ligase Pellino can be activated by phosphorylation in vitro, catalyzed by IL-1 receptor-associated kinase 1 (IRAK1) or IRAK4. Here, we show that phosphorylation enhances the E3 ligase activity of Pellino 1. Unusually, the full activation of Pellino 1 can be achieved by phosphorylating any one of several different sites (Ser-76, Thr-86, Thr-288, or Ser-293) or a combination of other sites (Ser-78, Thr-80, and Ser-82). Here, we show that Pellino is phosphorylated at multiple sites by IRAK1 and IRAK4 and that activation can be achieved by phosphorylating any one of several sites or a combination of other sites.
  Evidence (PMID 12496252; Homo sapiens, HEK-293 cell): In this article we demonstrate that pellino 1 is phosphorylated at multiple sites by irak1 or irak4 in vitro. The key residues involved in activation are located between residues 76 and 86 (ser-76, ser-78, thr-80, ser-82, and thr-86) and at thr-288 and ser-293, just n-terminal to the ring-like domain that carries the e3 ligase activity. Unusually, we found that the phosphorylation of ser-76 or thr-288 or ser-293 alone was sufficient for maximal activation
- IRAK1 up-regulates the activity of TRAF6 by binding.
  Evidence (PMID 8837778; Homo sapiens, HEK-293 cell): Il-1 treatment of 293 cells induces the association of traf6 with irak.
  Evidence (PMID 12242293; Homo sapiens): We now find that the phosphorylated IRAK in turn recruits TRAF6 to the receptor complex (complex I), which differs from the previous concept that IRAK interacts with TRAF6 after it leaves the receptor. IRAK then brings TRAF6 to TAK1
- MYD88 (Myeloid differentiation primary response protein MyD88) up-regulates the activity of IRAK1 by binding.
  Evidence (PMID 39619146; Homo sapiens, intestinal epithelial cell): MyD88 recruits and activates IL-1 receptor-associated kinase-1 (IRAK-1), which subsequently leads to the activation of TNF receptor-associated factor 6 (TRAF6).
  Evidence (PMID 10217414; Mus musculus, EL-4 cell): Interleukin-1 (il-1) stimulates the association of the il-1 receptor-associated protein kinase (irak) with the heterodimer of il-iri and il-iracp via the adapter protein myd88. Myd88 binds to both irak (il-1 receptor-associated kinase) and the heterocomplex (the signaling complex) of the two receptor chains and thereby mediates the association of irak with the receptor.
- MYD88 up-regulates the activity of TRAF6 by binding.
  Evidence (PMID 28404732; Homo sapiens): In innate immunity, nearly all Toll-like receptors (TLRs), as well as the receptors of the interleukin 1 (IL-1) family of cytokines, initiate signaling by recruiting the adaptor protein MyD88. This is followed by the interaction of IL-1-receptor (IL-R)-associated kinase 4 (IRAK4) with MyD88 and then the interaction of other IRAK family members with IRAK4, to form an oligomeric complex, termed the Myddosome (8, 9). IRAK1 and IRAK2 can then interact with TRAF6 (10, 11) and induce TRAF6 dimerization (12), which triggers the activation of its E3 ligase activity
- MYD88 up-regulates the activity of IRAK4 by binding.
  Evidence (PMID 12297423; Homo sapiens): Signaling between MyD88 and TRAF6 is mediated by members of the IL-1R-associated kinase (IRAK) family; however, the exact function of each IRAK protein remains controversial. IRAK-1 is required for the optimal transduction of IL-1R- and TLR-mediated signals, but IRAK-1 can be replaced by other IRAKs. Surprisingly, gene targeting studies show that the newest IRAK protein, IRAK-4, has an essential role in mediating signals initiated by IL-1R and TLR engagement.
  Evidence (PMID 17548806; Homo sapiens, B-lymphocyte): St2825 interfered with recruitment of irak1 and irak4 by myd88, causing inhibition of il-1beta-mediated activation of nf-kappab transcriptional activity.
- IL1RAP (Interleukin-1 receptor accessory protein) up-regulates IL1R1 by binding.
  Evidence (PMID 12530978; Homo sapiens): Here we report that the soluble form of the il-1 receptor accessory protein (acp) increases the affinity of binding of human il-1alpha and il-1beta to the soluble human type ii il-1 receptor by approximately 100-fold,
- IL1RAP down-regulates the activity of TOLLIP by binding.
  Evidence (PMID 10854325; Homo sapiens, HEK-293 cell): Binding of IL-1 to its receptor results in rapid assembly of a membrane-proximal signalling complex that consists of two different receptor chains (IL-1Rs), IL-1RI and IL-1RAcP, the adaptor protein MyD88, the serine/threonine kinase IRAK and a new protein, which we have named Tollip. Here we show that, before IL-1β treatment, Tollip is present in a complex with IRAK, and that recruitment of Tollip–IRAK complexes to the activated receptor complex occurs through association of Tollip with IL-1RAcP. Co-recruited MyD88 then triggers IRAK autophosphorylation, which in turn leads to rapid dissociation of IRAK from Tollip (and IL-1Rs)
- NfKb-p65/p50 (complex: NFKB1, RELA) up-regulates Inflammation (phenotype) (indirect).
  Evidence (PMID 25309941): Following GSK3β activation, NF-κB is translocated from the cytoplasm to the nucleus and binds transcriptional sites with CBP leading to an increase in the transcription of pro-inflammatory cytokines (IL-1β, TNF-α, and IL-6).
  Evidence (PMID 24168260; Homo sapiens): NF-κB, which can be activated by mitogen-activated protein kinases (MAPKs) (12), is responsible for the transcription of inflammatory factors and profibrotic cytokines, which promote an inflammatory response and fibrosis
  Evidence (PMID 20457564; Homo sapiens): The nuclear factor NF-kappaB pathway has long been considered a prototypical proinflammatory signaling pathway, largely based on the role of NF-kappaB in the expression of proinflammatory genes including cytokines, chemokines, and adhesion molecules.
- NfKb-p65/p50 (complex) increases the expression of BIRC3 by transcriptional regulation (indirect).
  Evidence (PMID 9916987; Homo sapiens): The iaps have been shown to be induced by nf-kappab or v-rel in multiple cell lines and conversely, hiap1 and hiap2 have been shown to activate nf-kappab possibly forming a positive feed-back loop.
- NfKb-p65/p50 (complex) increases the expression of IL1B by transcriptional regulation (indirect).
  Evidence (PMID 20219869; Homo sapiens, skeletal muscle): Once in the nucleus, NF-kB can induce the transcription of iNOS, TNF-alpha, and IL-1, which may then promote further NF-kB activation, as well as elevate the expression of other inflammatory mediators such as CCL2 and IL-6.
- NfKb-p65/p50 (complex) up-regulates the quantity of IL1B by transcriptional regulation.
  Evidence (PMID 8021507; Homo sapiens, U-937 cell): In these studies, we show that NF-kappa B induces transcription from the human pro-IL-1 beta (IL-1 beta) gene.
- NfKb-p65/p50 (complex) increases the expression of IL1RN by transcriptional regulation (indirect).
  Evidence (PMID 20032313; Homo sapiens, neutrophil, monocyte): The interleukin 1 receptor antagonist (IL-1ra) is an important negative regulator of the inflammatory response, whose genetic deficiency has been recently shown to cause a severe autoinflammatory syndrome in humans. In this study we characterized the molecular mechanisms whereby interleukin 10 (IL-10) potentiates IL-1ra transcription in LPS-stimulated monocytes and neutrophils.
- IL1B (Interleukin-1 beta) up-regulates the activity of IL1R1 by binding.
  Evidence (PMID 24166242; Homo sapiens, macrophage): Pro-IL-1beta, mIL-1beta and mIL-beta all bind to IL-1RI, which recruits the IL-1 receptor accessory protein (IL-1RAcP) as a co-receptor.
- IL1B up-regulates IL1R1 by binding.
  Evidence (PMID 9625767; Homo sapiens, skin): Il-1 binding to its receptor triggers a cascade of signaling events, including activation of the stress-activated mitogen-activated protein (map) kinases, c-jun nh2-terminal kinase (jnk) and p38 map kinase, as well as transcription factor nuclear factor kappab (nf-kappab).
- IL1B up-regulates IL1RAP by binding.
  Evidence (PMID 9820540; Homo sapiens): The recently described il-1r accessory protein (il-1r acp) interacts with il-1beta and the il-1 type-ir (il-1ri).
- IL1RN (Interleukin-1 receptor antagonist protein) down-regulates the activity of IL1R1 by binding.
  Evidence (PMID 2876877; Homo sapiens): Homozygous truncating mutations result in lack of secreted interleukin-1–receptor antagonist protein, which inhibits the proinflammatory cytokines interleukin-1α and interleukin-1β
- BIRC3 (Baculoviral IAP repeat-containing protein 3) down-regulates the activity of BIRC3 by ubiquitination.
  Evidence (PMID 14960576; Homo sapiens, HeLa cell): Ciap1 and ciap2 undergo autoubiquitination and degradation upon binding to the iap antagonist second mitochondrial activator of caspases (smac)/direct iap-binding protein with low pi (diablo), which is released from the mitochondria.
- PELI1 (E3 ubiquitin-protein ligase pellino homolog 1) increases the expression of IRAK1 by ubiquitination.
  Evidence (PMID 17997719; Homo sapiens): These results were consistent with the observations made in vitro, namely that pellino isoforms are activated by irak1-catalysed phosphorylation and that, once activated, can ubiquitinate irak1 in cells.
- PELI1 stabilizes BIRC3 by ubiquitination.
  Evidence (PMID 27248820; Homo sapiens, NCI-H1299 cell): Notably, Pellino-1 directly interacted with cIAP2 and stabilized cIAP2 through lysine63-mediated polyubiquitination via its E3 ligase activity.
- TOLLIP (Toll-interacting protein) down-regulates the activity of IRAK1 by binding.
  Evidence (PMID 10854325; Homo sapiens, HEK-293 cell): Binding of IL-1 to its receptor results in rapid assembly of a membrane-proximal signalling complex that consists of two different receptor chains (IL-1Rs), IL-1RI and IL-1RAcP, the adaptor protein MyD88, the serine/threonine kinase IRAK and a new protein, which we have named Tollip. Here we show that, before IL-1β treatment, Tollip is present in a complex with IRAK, and that recruitment of Tollip–IRAK complexes to the activated receptor complex occurs through association of Tollip with IL-1RAcP. Co-recruited MyD88 then triggers IRAK autophosphorylation, which in turn leads to rapid dissociation of IRAK from Tollip (and IL-1Rs)
- IRAK4 (Interleukin-1 receptor-associated kinase 4) up-regulates the activity of IRAK1 by phosphorylation at Thr387 (RTQTVRGtLAYLPEE), Ser376 (GSSPSQSsMVARTQT).
  Evidence (PMID 11960013; in vitro): In vitro the IRAK-1 activation loop is a good substrate for IRAK-4, and that T387 and S376 are the main sites of phosphorylation by both IRAK-1 and IRAK-4.
  Evidence (PMID 11960013; Homo sapiens, HEK-293 cell): In addition, IRAK-4 is able to phosphorylate IRAK-1, and overexpression of dominant-negative IRAK-4 is blocking the IL-1-induced activation and modification of IRAK-1, suggesting a role of IRAK-4 as a central element in the early signal transduction of Toll/IL-1 receptors, upstream of IRAK-1.
  Evidence (PMID 17337443; Mus musculus, macrophage): Analyses of embryonic fibroblasts and macrophages obtained from IRAK-4 KD mice demonstrate lack of cellular responsiveness to stimulation with IL-1beta or a Toll-like receptor 7 (TLR7) agonist. IRAK-4 kinase deficiency prevents the recruitment of IRAK-1 to the IL-1 receptor complex and its subsequent phosphorylation and degradation.
- IRAK4 up-regulates the activity of IRAK4 by phosphorylation at Ser346 (FAQTVMTsRIVGTTA), Thr342 (ASEKFAQtVMTSRIV), Thr345 (KFAQTVMtSRIVGTT).
  Evidence (PMID 24567333; Homo sapiens, monocyte): We show irak4 autophosphorylation occurs by an intermolecular reaction and that autophosphorylation is required for full catalytic activity of the kinase. Phosphorylation of any two of the residues thr-342, thr-345, and ser-346 is required for full activity
  Evidence (PMID 17141195; Homo sapiens, HEK-293 cell): The present data indicate that the kinase activity of irak-4 is dependent on the autophosphorylations at t342
- IRAK4 up-regulates the activity of PELI1 by phosphorylation at Thr80 (DQHSISYtLSRAQTV), Thr86 (YTLSRAQtVVVEYTH), Ser82 (HSISYTLsRAQTVVV), Ser293 (FNTLAFPsMKRKDVV), Ser76 (ISNKDQHsISYTLSR), Thr288 (QCPVGFNtLAFPSMK), Ser78 (NKDQHSIsYTLSRAQ).
  Evidence (PMID 19264966; in vitro): The E3 ubiquitin ligase Pellino can be activated by phosphorylation in vitro, catalyzed by IL-1 receptor-associated kinase 1 (IRAK1) or IRAK4. Here, we show that phosphorylation enhances the E3 ligase activity of Pellino 1. Unusually, the full activation of Pellino 1 can be achieved by phosphorylating any one of several different sites (Ser-76, Thr-86, Thr-288, or Ser-293) or a combination of other sites (Ser-78, Thr-80, and Ser-82). Here, we show that Pellino is phosphorylated at multiple sites by IRAK1 and IRAK4 and that activation can be achieved by phosphorylating any one of several sites or a combination of other sites.
- TRAF6 (TNF receptor-associated factor 6) destabilizes IL1R1 by ubiquitination.
  Evidence (PMID 19232518; Homo sapiens): We found that of all TRAFs and E3 ligases examined, TRAF6 preferentially ubiquitinated IL-1R1.
- TRAF6 up-regulates the activity of IRAK1 by ubiquitination at Lys134 (AEAWSPRkLPSSAST), Lys180 (SPAPSSTkPGPESSV).
  Evidence (PMID 18347055; Homo sapiens, HEK-293 cell): K63-linked polyubiquitination of proximal signaling proteins is a common mechanism used by diverse innate immune receptors for recruiting IKK and activating NF-_B
- TRAF6 up-regulates the activity of TRAF6 by ubiquitination.
  Evidence (PMID 18758450; Homo sapiens): Here we report that the ubiquitin ligase (e3) traf6 interacts with a consensus motif present in tbetari. The tbetari-traf6 interaction is required for tgf-beta-induced autoubiquitylation of traf6 and subsequent activation of the tak1-p38/jnk pathway, which leads to apoptosis.
  Evidence (PMID 17135271; Homo sapiens, HEK-293 cell): These data establish a signaling cascade in which regulated site-specific Lys-63-linked TRAF6 auto-ubiquitination is the critical upstream mediator of IKK.
- TRAF6 up-regulates the activity of TAB2 by binding.
  Evidence (PMID 25290089; Homo sapiens): The irak1/traf6 complex can also activate jnk and p38 signalling through assembly of a catalytically active tab2-tab3-tak1 complex.
- TRAF6 up-regulates the activity of MAP3K7 by ubiquitination at Lys34 (NFEEIDYkEIEVEEV).
  Evidence (PMID 18758450; Homo sapiens): Intriguingly, TGF-beta-induced TRAF6-mediated Lys 63-linked polyubiquitylation of TAK1 Lys 34 correlates with TAK1 activation. Our data show that TGF-beta specifically activates TAK1 through interaction of TbetaRI with TRAF6, whereas activation of Smad2 is not dependent on TRAF6.
- MAP3K7 (Mitogen-activated protein kinase kinase kinase 7) up-regulates the activity of NfKb-p65/p50 (complex) (indirect).
  Evidence (PMID 9480845; Homo sapiens): Overexpression of tak1 together with its activator protein, tak1 binding protein 1 (tab1), induced the nuclear translocation of nf-kappa b p50/p65 heterodimer accompanied by the degradation of i kappa b alpha and i kappa b beta, and the expression of kappa b-dependent reporter gene...[]...These Results suggest that tak1 induces nf-kappa b activation through a novel nik-independent signaling pathway
- MAP3K7 up-regulates the activity of MAP3K7 by phosphorylation at Ser192 (HMTNNKGsAAWMAPE), Thr178 (LKICDFGtACDIQTH), Thr184 (GTACDIQtHMTNNKG), Thr187 (CDIQTHMtNNKGSAA).
  Evidence (PMID 10702308; Homo sapiens): A mutant of TAK1 that lacks kinase activity is not phosphorylated either following IL-1 treatment or when coexpressed with TAB1, indicating that TAK1 phosphorylation is due to autophosphorylation. Furthermore, mutation to alanine of a conserved serine residue (Ser-192) in the activation loop between kinase domains VII and VIII abolishes both phosphorylation and activation of TAK1. These results suggest that IL-1 and ectopic expression of TAB1 both activate TAK1 via autophosphorylation of Ser-192.
  Evidence (PMID 20538596; in vitro): Analyses of phosphorylation site mutants of the activation segment indicate that autophosphorylation of Ser-192 precedes TAB1 phosphorylation and is followed by sequential phosphorylation of Thr-178, Thr-187, and finally Thr-184. Finally, we present a model for the chronological order of events governing TAB1-induced TAK1 autoactivation.
- MAP3K7 up-regulates the activity of IKK-complex (complex) by phosphorylation.
  Evidence (PMID 21232017; Homo sapiens): Tak1 become activated and then phosphorilates and activates ikk2 whic in turn now phosphorylates ikba, marking it for k48-ubiquitination and proteasomal degradation.
  Evidence (PMID 21133840; Homo sapiens): RIP-1 recruitment of MEKK-3 and transforming growth factor-beta (TGFbeta)-activated kinase (TAK1) subsequently activates the IKK (inhibitor of κB kinase) complex
- MAP3K7 up-regulates IKK-complex (complex) by phosphorylation.
  Evidence (PMID 11460167; Homo sapiens): Tak1 kinase complex phosphorylates and activates ikk in a manner that depends on traf6 and ubc13-uev1a
- MAP3K7 destabilizes NFKBIA (indirect).
  Evidence (PMID 9480845; Homo sapiens, HeLa cell): Overexpression of tak1 together with its activator protein, tak1 binding protein 1 (tab1), induced the nuclear translocation of nf-kappa b p50/p65 heterodimer accompanied by the degradation of i kappa b alpha and i kappa b beta, and the expression of kappa b-dependent reporter gene.
- TAB2 (TGF-beta-activated kinase 1 and MAP3K7-binding protein 2) up-regulates the activity of MAP3K7 by binding.
  Evidence (PMID 14670075; Homo sapiens): Our results indicate that two distinct TAK1 complexes are present in cells. One comprises TAK1 complexed with TAB1 and TAB2, and the other TAK1 complexed with TAB1 and TAB3. Both complexes are activated in response to tumour necrosis factor-alpha or interleukin-1 in human epithelial KB cells or bacterial lipopolysaccharide in RAW264.7 macrophages
  Evidence (PMID 14633987; Homo sapiens): These results suggest that TAB2 and TAB3 function redundantly as mediators of TAK1 activation in IL-1 and TNF signal transduction.
  Evidence (PMID 8638164; Homo sapiens): The yeast two-hybrid system has now revealed two human proteins, termed tab1 and tab2 (for tak1 binding protein), that interact with tak1. Overproduction of tab1 enhanced activity of the plasminogen activator inhibitor 1 gene promoter, which is regulated by tgf-beta, and increased the kinase activity of tak1. . These results define tab2 as an adaptor linking tak1 and traf6 and as a mediator of tak1 activation in the il-1 signaling pathway . taken together, these results indicate that polyubiquitination of rip1 mediates the independent recruitment of tab2 and nemo, which in turn recruits tak1 and ikk, respectively, to tnf-r1.
- NFKBIA (NF-kappa-B inhibitor alpha) down-regulates the activity of NfKb-p65/p50 (complex) by binding.
  Evidence (PMID 9914500; Homo sapiens): In nonstimulated cells, nf-kappab is present in the cytosol where it is complexed to its inhibitor ikappab however, we found that only one of the activities, namely the ikk1/2 complex, exists as a pre-assembled kinase-substrate complex in which the ikks are directly or indirectly associated with several nf-kappab-related and ikappab-related proteins: rela, relb, crel, p100, p105, ikappa balpha, ikappa bbeta and ikappa bepsilon.
  Evidence (PMID 1340770; Homo sapiens): Nf-kappa b is an inducible transcription factor comprised of a 50-kd (p50) and a 65-kd (p65) subunit. Induction of nf-kappa b activity, which is a critical event in many signal transduction pathways, involves release from a cytoplasmic inhibitory protein, i kappa b, followed by translocation of the active transcription factor complex into the nucleus. we demonstrate by in vitro and in vivo methods that the recently cloned i kappa b/mad-3 interacts with both the p50 and p65 subunits of nf-kappa b
- IKK-complex (complex: IKBKB, CHUK, IKBKG) up-regulates NfKb-p65/p50 (complex) by phosphorylation.
  Evidence (PMID 15489227; Homo sapiens): Chromatographic fractionation of cell extracts allowed the identification of two distinct enzymatic activities phosphorylating ser-536. Peak 1 represents an unknown kinase, whereas peak 2 contained ikkalpha, ikkbeta, ikkepsilon, and tbk1. collectively, our results provide evidence for at least five kinases that converge on ser-536 of p65 and a novel function for this phosphorylation site in the recruitment of components of the basal transcriptional machinery to the interleukin-8 promoter.
  Evidence (PMID 19609947; Homo sapiens, HEK-293 cell): Our data suggest that the stimulation of nfkb by akt is dependent on the phosphorylation of p65 at s534, mediated by ikk (ikb kinase) alfa and beta.
- IKK-complex (complex) down-regulates NFKBIA by phosphorylation at Ser32 (LLDDRHDsGLDSMKD), Ser36 (RHDSGLDsMKDEEYE).
  Evidence (PMID 9346241; Homo sapiens): We described the purification of a 900 kda protein kinase complex, the ikb kinase (ikk), that phosphorylates ikbalfa and ikbbeta at the sites that mediate their ubiquitination and degradation
  Evidence (PMID 21232017; Homo sapiens): Tak1 become activated and then phosphorilates and activates ikk2 which in turn now phosphorylates ikba, marking it for k48-ubiquitination and proteasomal degradation
- IKK-complex (complex) down-regulates IKK-complex (complex) by phosphorylation.
  Evidence (PMID 10195894; Homo sapiens): Once activated, ikkbeta autophosphorylated at a carboxyl-terminal serine cluster. Such phosphorylation decreased ikk activity and may prevent prolonged activation of the inflammatory response
- IKK-complex (complex) destabilizes NFKBIA by phosphorylation at Ser36 (RHDSGLDsMKDEEYE).
  Evidence (PMID 9346241; Homo sapiens, HeLa cell): We described the purification of a 900 kda protein kinase complex, the ikb kinase (ikk), that phosphorylates ikbalfa and ikbbeta at the sites that mediate their ubiquitination and degradation

Genes: BIRC3, CHUK, IKBKB, IKBKG, IL1A, IL1B, IL1R1, IL1RAP, IL1RN, IRAK1, IRAK4, MAP3K7, MYD88, NFKB1, NFKBIA, PELI1, RELA, TAB2, TOLLIP, TRAF6